Cd40: innate immunity interactions
Curated in InnateDB. Organism: Mus musculus.

- Cd40 physically associates with Adrbk1 (physical association). anti bait coimmunoprecipitation, T cell, spleen, PMID 22685601
- Cd40 physically associates with Eef1d (physical association). anti bait coimmunoprecipitation, T cell, spleen, PMID 22685601
- Cd40 physically associates with Efhd2 (physical association). anti bait coimmunoprecipitation, T cell, spleen, PMID 22685601
- Cd40 physically associates with Lactb (physical association). anti bait coimmunoprecipitation, T cell, spleen, PMID 22685601
- Cd40 physically associates with Lgals9 (physical association). anti bait coimmunoprecipitation, T cell, spleen, PMID 22685601
- Cd40 physically associates with Lsp1 (physical association). anti bait coimmunoprecipitation, T cell, spleen, PMID 22685601
- Cd40 physically associates with Tmod3 (physical association). anti bait coimmunoprecipitation, T cell, spleen, PMID 22685601
- Cd40 physically associates with Vdac1 (physical association). anti bait coimmunoprecipitation, T cell, spleen, PMID 22685601
- Cd40 physically associates with Vdac3 (physical association). anti bait coimmunoprecipitation, T cell, spleen, PMID 22685601
- Htra2, Diablo and Rnf31 physically associate with Cd40 (physical association). anti bait coimmunoprecipitation, B cell, B-lymphoma cell line, PMID 20614026
- Traf1, Traf2 and Traf3 physically associate with Cd40 (physical association). anti bait coimmunoprecipitation, B cell, B-lymphoma cell line, PMID 20614026
- Traf5, Traf6, Birc2 and Ikbkg physically associate with Cd40 (physical association). anti bait coimmunoprecipitation, B cell, B-lymphoma cell line, PMID 20614026